transcriptional activator GpuR (gpuR, PA0289)

Organism: Pseudomonas aeruginosa PAO1
Location: Cytoplasmic
General function: positive regulation of hydrolase activity, regulation of transcription, DNA-templated
Specific function: sequence-specific DNA binding transcription factor activity

Gene Ontology:
Function: sequence-specific DNA binding transcription factor activity
Process: positive regulation of hydrolase activity; regulation of transcription, DNA-templated